TIP1 (SGD:S000000271)
Organism: Saccharomyces cerevisiae S288C
Type: Gene Ontology causal activity model

Annotated activities:
- TIP1 has lipase activity [PMID 9818717]
- TIP1 acts in fungal-type cell wall organization [PMID 10216230]
- TIP1 has structural constituent of cell wall [PMID 10216230]
Other statements:
- TIP1 (located in cell periphery) [PMID 26928762]
- TIP1 (located in cytosol) [PMID 26928762]
- TIP1 (located in fungal-type cell wall) [PMID 10216230]